DOCK8: innate immunity interactions
Curated in InnateDB. Organism: Homo sapiens.

- BYSL interacts with DOCK8 (physical association). two hybrid, PMID 25416956
- STAT5B interacts with DOCK8 (physical association; DOCK8 dna). chromatin immunoprecipitation array, CD4-positive, alpha-beta T cell, peripheral blood, PMID 24497979